Organism: Mus musculus

Receptors in cell-cell communication lists:
1. [this ligand] (Coxsackievirus and adenovirus receptor homolog): listed by Baccin 2020, ConnectomeDB2025; membrane ligand; curators' verdict: correct; PMID 10814828
2. Jaml (Junctional adhesion molecule-like): listed by Baccin 2020; membrane ligand; curators' verdict: correct; PMID 15800062

Ligand: Cxadr
Protein name: Coxsackievirus and adenovirus receptor homolog